PDGF receptor alpha-beta - PDGF-BB complex
Organism: Homo sapiens
Complex Portal accession: CPX-2883
Also called: PDGFRA-PDGFRB-PDGFB heterotetramer; PDGFRA-PDGFRB-PDGFB complex; PDGFR alpha-beta - PDGF-BB heterotetramer; PDGFR alpha-beta - PDGF-BB complex; PDGFR receptor alpha-beta - PDGF-BB heterotetramer
Assembly: Heterotetramer

Platelet-derived growth factor (PDGF) receptors alpha and beta (PDGFRalpha-beta) that are activated by their bound ligand, PDGF B-chain. PDGFRalpha-beta is a tyrosine-protein kinase that acts as a cell-surface receptor for PDGFB, and its related C- and D-chains, PDGFC (Q9NRA1) and PDGFD (Q9GZP0). It autophosphorylates on multiple tyrosines upon ligand binding initiating several signalling cascades and phosphorylation of downstream targets. Growth factor that plays an essential role in the regulation of embryonic development, cell proliferation, cell migration, survival and chemotaxis. Potent mitogen for cells of mesenchymal origin. Required for normal proliferation and recruitment of pericytes and vascular smooth muscle cells in the central nervous system, skin, lung, heart and placenta. Required for normal blood vessel development, and for normal development of kidney glomeruli. Plays an important role in wound healing.

Properties: Heterotetramer, consisting of a dimeric ligand, PDGF-BB (CPX-1876), and two receptor subunits, PDGFRalpha and PDGFRbeta, that dimerise upon ligand binding.

Gene Ontology: platelet-derived growth factor receptor binding (GO:0005161); platelet-derived growth factor receptor-beta signaling pathway (GO:0035791); growth factor activity (GO:0008083); platelet-derived growth factor receptor-alpha signaling pathway (GO:0035790); platelet-derived growth factor receptor-ligand complex (GO:1990270); peptidyl-tyrosine autophosphorylation (GO:0038083); platelet-derived growth factor beta-receptor activity (GO:0005019); platelet-derived growth factor alpha-receptor activity (GO:0005018)

Components:
1. PDGFB (Platelet-derived growth factor subunit B, UniProt P01127), 2 copies
2. PDGFRB (Platelet-derived growth factor receptor beta, UniProt P09619), 1 copy
3. PDGFRA (Platelet-derived growth factor receptor alpha, UniProt P16234), 1 copy

Disease: Meningioma [MONDO:0016642]: a mostly benign primary tumor of the meninges (arachnoid cap cells), usually located in the supratentorial compartment, commonly appearing in the sixth and seventh decade of life, clinically silent in most cases or causing hyperostosis close to the tumor and resulting in focal bulging and localized pain in less than 10% of cases. Additional features may include headache, seizures, gradual personality changes (apathy and dementia), anosmia, impaired vision, exophthalmos, hearing loss, ataxia, dysmetria, hypotonia, nystagmus, and rarely spontaneous bleeding.; Dermatofibrosarcoma protuberans (DFSP) [MONDO:0011934]: a rare infiltrating soft tissue sarcoma, generally of low grade malignancy, arising from the dermis of the skin and characteristically associated with a specific chromosomal translocation t(17;22). DFSP can present at any age, including infancy and childhood, but usually presents in the 2nd to 5th decade of life. Between 85 and 90% of tumors are low grade lesions, with the remainder classified as the high grade fibrosarcomatous (FS) type. The lesions typically present as an indurated pink or violet-red plaque or nodular mass on the trunk, proximal extremities, or head and neck region. Growth tends to be slow with local infiltration into deeper tissues and a propensity for local recurrence after excision. However, metastases are rare. Occurrence is sporadic.; Bilateral striopallidodentate calcinosis (Idiopathic basal ganglia calcification) [MONDO:0008947]: Bilateral striopallidodentate calcinosis (BSPDC, also erroneously called Fahr disease) is characterized by the accumulation of calcium deposits in different brain regions, particularly the basal ganglia and dentate nucleus, and is often associated with neurodegeneration.; Myeloid neoplasms associated with eosinophilia and abnormality of PDGFRA, PDGFRB or FGFR1 [MONDO:0015688]; Infantile myofibromatosis (IM) [MONDO:0016824]: a rare benign soft tissue tumor characterized by the development of nodules in the skin, striated muscles, bones, and in exceptional cases, visceral organs, leading to a broad spectrum of clinical symptoms. IM contains myofibroblasts.
Comment: Experimental evidence is in PMID:11331882 but the experiment was not captured in IntAct.
EC: 2.7.10.1
PDB structures: 1pdg
ChEMBL targets: CHEMBL2095189
Evidence: biological system reconstruction evidence based on paralogy evidence used in manual assertion (ECO:0005546)
References: PMID 15207811, PMID 11331882